Curated chemical-gene interactions, Comparative Toxicogenomics Database (part 2 of 3)
Organism: Mus musculus

- [the compound results in increased abundance of Manganese] which results in decreased expression of NTRK3 protein (PMID 31676349)
- 6-chloro-2,3,4,9-tetrahydro-1H-carbazole-1-carboxamide inhibits the reaction [Resveratrol inhibits the reaction [the compound results in decreased expression of OPA1 protein]] (PMID 34738708)
- Resveratrol inhibits the reaction [the compound results in decreased expression of OPA1 protein] (PMID 34738708)
- [Plant Extracts co-treated with the compound] affects the cleavage of PARP1 protein (PMID 26064043)
- [the compound results in increased abundance of Manganese] which results in decreased expression of PHRF1 mRNA (PMID 35690225)
- 6-chloro-2,3,4,9-tetrahydro-1H-carbazole-1-carboxamide inhibits the reaction [Resveratrol inhibits the reaction [the compound results in increased acetylation of PPARGC1A protein]] (PMID 34738708)
- [the compound results in increased abundance of Manganese] affects the reaction [STAT3 protein binds to PPARGC1A protein] (PMID 34018660)
- Resveratrol inhibits the reaction [the compound results in increased acetylation of PPARGC1A protein] (PMID 34738708)
- PRNP protein inhibits the reaction [the compound results in decreased abundance of Glutathione] (PMID 17483122)
- PRNP protein inhibits the reaction [the compound results in increased chemical synthesis of Reactive Oxygen Species] (PMID 17483122)
- PRNP protein results in decreased susceptibility to the compound (PMID 17483122)
- [[the compound results in increased abundance of Manganese] which co-treated with Sirolimus] results in decreased phosphorylation of RPS6KB1 protein (PMID 31690173)
- [the compound results in increased abundance of Manganese] which results in increased expression of SH2D3C mRNA (PMID 35690225)
- 6-chloro-2,3,4,9-tetrahydro-1H-carbazole-1-carboxamide inhibits the reaction [Resveratrol inhibits the reaction [the compound results in decreased expression of SIRT1 mRNA]] (PMID 34738708)
- 6-chloro-2,3,4,9-tetrahydro-1H-carbazole-1-carboxamide inhibits the reaction [Resveratrol inhibits the reaction [the compound results in decreased expression of SIRT1 protein]] (PMID 34738708)
- [the compound results in increased abundance of Manganese] which results in decreased expression of SIRT1 protein (PMID 34018660)
- Resveratrol inhibits the reaction [the compound results in decreased expression of SIRT1 mRNA] (PMID 34738708)
- Resveratrol inhibits the reaction [the compound results in decreased expression of SIRT1 protein] (PMID 34738708)
- [the compound results in increased expression of SLC11A1 mRNA] which results in increased uptake of Copper (PMID 22465424)
- SLC11A1 protein affects the reaction [the compound results in increased uptake of Copper] (PMID 22465424)
- [the compound results in increased abundance of Manganese] which results in increased expression of SLC11A2 mRNA (PMID 34590183)
- SLC11A2 protein affects the reaction [the compound results in increased uptake of Copper] (PMID 22465424)
- Estradiol inhibits the reaction [the compound results in decreased expression of SLC1A2 mRNA] (PMID 29183790)
- Estradiol inhibits the reaction [the compound results in decreased expression of SLC1A2 protein] (PMID 29183790)
- Tamoxifen inhibits the reaction [the compound results in decreased expression of SLC1A2 mRNA] (PMID 29183790)
- Tamoxifen inhibits the reaction [the compound results in decreased expression of SLC1A2 protein] (PMID 29183790)
- Valproic Acid inhibits the reaction [the compound results in decreased expression of SLC1A2 mRNA] (PMID 29778792)
- Valproic Acid inhibits the reaction [the compound results in decreased expression of SLC1A2 protein] (PMID 29778792)
- Estradiol inhibits the reaction [the compound results in decreased expression of SLC1A3 mRNA] (PMID 29183790)
- Estradiol inhibits the reaction [the compound results in decreased expression of SLC1A3 protein] (PMID 29183790)
- Tamoxifen inhibits the reaction [the compound results in decreased expression of SLC1A3 mRNA] (PMID 29183790)
- Tamoxifen inhibits the reaction [the compound results in decreased expression of SLC1A3 protein] (PMID 29183790)
- Valproic Acid inhibits the reaction [the compound results in decreased expression of SLC1A3 mRNA] (PMID 29778792)
- Valproic Acid inhibits the reaction [the compound results in decreased expression of SLC1A3 protein] (PMID 29778792)
- [the compound results in increased abundance of Manganese] which results in increased expression of SLC30A10 mRNA (PMID 34590183)
- [the compound results in increased abundance of Manganese] which results in increased expression of SLC30A10 protein (PMID 34590183)
- [the compound results in increased abundance of Manganese] which results in decreased expression of SLC5A7 mRNA (PMID 30738988)
- Ethanol promotes the reaction [[the compound results in increased abundance of Manganese] which results in decreased expression of SLC6A3 protein] (PMID 34590183)
- [the compound results in increased abundance of Manganese] which results in decreased expression of SLC6A3 protein (PMID 34590183)
- Melatonin inhibits the reaction [the compound results in decreased expression of SLC6A3 protein] (PMID 24969583)
- Melatonin affects the reaction [the compound results in decreased expression of SOD2 protein] (PMID 25288107)
- [Plant Extracts co-treated with the compound] results in increased expression of SOD2 protein (PMID 26064043)
- [the compound results in increased abundance of Manganese] which results in increased expression of SQSTM1 protein (PMID 31690173)
- Sirolimus inhibits the reaction [[the compound results in increased abundance of Manganese] which results in increased expression of SQSTM1 protein] (PMID 31690173)
- SQSTM1 protein inhibits the reaction [[the compound results in increased abundance of Manganese] which results in increased expression of SQSTM1 protein] (PMID 31690173)
- [the compound results in increased abundance of Manganese] which affects the localization of STAT3 protein (PMID 34018660)
- [the compound results in increased abundance of Manganese] which affects the localization of TFEB protein (PMID 31690173)
- [the compound results in increased abundance of Manganese] which results in decreased activity of TFEB protein (PMID 31690173)
- U 0126 inhibits the reaction [[the compound results in increased abundance of Manganese] which affects the localization of TFEB protein] (PMID 31690173)
- Estradiol inhibits the reaction [the compound results in decreased expression of TGFA protein] (PMID 29183790)
- Tamoxifen inhibits the reaction [the compound results in decreased expression of TGFA protein] (PMID 29183790)
- [the compound results in increased abundance of Manganese] which affects the expression of TGFB1 mRNA (PMID 34018660)
- [the compound results in increased abundance of Manganese] which affects the expression of TGFB1 protein (PMID 34018660)
- Estradiol inhibits the reaction [the compound results in decreased expression of TH mRNA] (PMID 29183790)
- Estradiol inhibits the reaction [the compound results in decreased expression of TH protein] (PMID 29183790)
- Ethanol promotes the reaction [[the compound results in increased abundance of Manganese] which results in decreased expression of TH protein] (PMID 34590183)
- [the compound results in increased abundance of Manganese] which results in decreased expression of TH protein (PMID 34590183)
- Melatonin inhibits the reaction [the compound results in decreased expression of TH protein] (PMID 24969583)
- Tamoxifen inhibits the reaction [the compound results in decreased expression of TH mRNA] (PMID 29183790)
- Tamoxifen inhibits the reaction [the compound results in decreased expression of TH protein] (PMID 29183790)
- Valproic Acid inhibits the reaction [the compound results in decreased expression of TH mRNA] (PMID 29778792)
- Valproic Acid inhibits the reaction [the compound results in decreased expression of TH protein] (PMID 29778792)
- Acetylcysteine inhibits the reaction [the compound promotes the reaction [Lipopolysaccharides results in increased expression of TNF protein]] (PMID 15601679)
- Buthionine Sulfoximine inhibits the reaction [the compound promotes the reaction [Lipopolysaccharides results in increased expression of TNF protein]] (PMID 15601679)
- Lipopolysaccharides promotes the reaction [the compound results in increased expression of TNF protein] (PMID 15601679)
- the compound promotes the reaction [lipopolysaccharide, Escherichia coli O111 B4 results in increased expression of TNF mRNA] (PMID 21963524)
- the compound promotes the reaction [lipopolysaccharide, Escherichia coli O111 B4 results in increased expression of TNF protein] (PMID 21963524)
- the compound promotes the reaction [Lipopolysaccharides results in increased expression of TNF protein] (PMID 15601679)
- [the compound results in increased abundance of Manganese] which results in increased expression of TNF mRNA (PMID 34018660)
- [the compound results in increased abundance of Manganese] which results in increased expression of TNF protein (PMID 34018660)
- Pentoxifylline inhibits the reaction [the compound promotes the reaction [Lipopolysaccharides results in increased expression of TNF protein]] (PMID 15601679)
- [Plant Extracts co-treated with the compound] affects the expression of TNF protein (PMID 26064043)
- [sodium arsenite co-treated with Cadmium Chloride co-treated with lead nitrate co-treated with Mercuric Chloride co-treated with chromium trioxide co-treated with chromium trioxide co-treated with the compound co-treated with ferric chloride] results in increased expression of TNF protein (PMID 39414706)
- tin protoporphyrin IX inhibits the reaction [the compound promotes the reaction [lipopolysaccharide, Escherichia coli O111 B4 results in increased expression of TNF mRNA]] (PMID 21963524)
- tin protoporphyrin IX inhibits the reaction [the compound promotes the reaction [lipopolysaccharide, Escherichia coli O111 B4 results in increased expression of TNF protein]] (PMID 21963524)
- Tosylphenylalanyl Chloromethyl Ketone inhibits the reaction [the compound promotes the reaction [Lipopolysaccharides results in increased expression of TNF protein]] (PMID 15601679)
- zinc protoporphyrin inhibits the reaction [the compound promotes the reaction [lipopolysaccharide, Escherichia coli O111 B4 results in increased expression of TNF protein]] (PMID 21963524)
- [the compound results in increased abundance of Manganese] which results in decreased expression of UVRAG mRNA (PMID 31690173)
- U 0126 inhibits the reaction [[the compound results in increased abundance of Manganese] which results in decreased expression of UVRAG mRNA] (PMID 31690173)
- [Plant Extracts co-treated with the compound] results in increased expression of VEGFA protein (PMID 26064043)
- [the compound results in increased abundance of Manganese] which results in decreased expression of WIPI1 mRNA (PMID 31690173)
- [the compound results in increased abundance of Manganese] which results in decreased expression of WIPI1 protein (PMID 31690173)
- U 0126 inhibits the reaction [[the compound results in increased abundance of Manganese] which results in decreased expression of WIPI1 mRNA] (PMID 31690173)
- U 0126 inhibits the reaction [[the compound results in increased abundance of Manganese] which results in decreased expression of WIPI1 protein] (PMID 31690173)
- [the compound results in increased abundance of Manganese] which results in decreased expression of YTHDC2 mRNA (PMID 34822792)
- [the compound results in increased abundance of Manganese] which results in decreased expression of YTHDC2 protein (PMID 34822792)

Effects on cell and tissue processes:
- [the compound results in increased abundance of Manganese] which results in decreased acetylcholine secretion, in Septal Nuclei, Neurons, Cell Line, Tumor, Extracellular Space (PMID 30738988)
- Acetylcysteine inhibits the reaction [[the compound results in increased abundance of Manganese] which results in increased activation of cysteine-type endopeptidase activity], in Septal Nuclei, Neurons, Cell Line, Tumor (PMID 30738988)
- ACHE protein affects the reaction [Acetylcysteine inhibits the reaction [[the compound results in increased abundance of Manganese] which results in increased activation of cysteine-type endopeptidase activity]], in Septal Nuclei, Neurons, Cell Line, Tumor (PMID 30738988)
- ACHE protein affects the reaction [[the compound results in increased abundance of Manganese] which results in increased activation of cysteine-type endopeptidase activity], in Septal Nuclei, Neurons, Cell Line, Tumor (PMID 30738988)
- [the compound results in increased abundance of Manganese] which results in increased activation of cysteine-type endopeptidase activity, in Septal Nuclei, Neurons, Cell Line, Tumor (PMID 30738988)
- the compound results in decreased adult locomotory behavior (PMID 29778792)
- Valproic Acid inhibits the reaction [the compound results in decreased adult locomotory behavior] (PMID 29778792)
- the compound results in decreased aerobic respiration, in Astrocytes, Cells, Cultured (PMID 28539244)
- benzyloxycarbonylvalyl-alanyl-aspartyl fluoromethyl ketone inhibits the reaction [[the compound results in increased abundance of Manganese] which results in increased apoptotic process], in Cerebral Cortex, Neurons, Cells, Cultured (PMID 31676349)
- [the compound results in increased abundance of Manganese] which results in increased apoptotic process, in Brain (PMID 30951808)
- [the compound results in increased abundance of Manganese] which results in increased apoptotic process, in Cerebral Cortex, Neurons, Cells, Cultured (PMID 31676349)
- [the compound results in increased abundance of Manganese] which results in increased apoptotic process, in Neurons, Cell Line, Tumor (PMID 35690225)
- the compound results in increased apoptotic process, in Corpus Striatum (PMID 24969583, 25288107)
- the compound results in increased apoptotic process, in Substantia Nigra (PMID 24969583)
- Melatonin inhibits the reaction [the compound results in increased apoptotic process], in Corpus Striatum (PMID 24969583, 25288107)
- Melatonin inhibits the reaction [the compound results in increased apoptotic process], in Substantia Nigra (PMID 24969583)
- SH2D3C promotes the reaction [[the compound results in increased abundance of Manganese] which results in increased apoptotic process], in Neurons, Cell Line, Tumor (PMID 35690225)
- ATG7 protein affects the reaction [Sirolimus inhibits the reaction [[[the compound results in increased abundance of Manganese] which affects ATP metabolic process] which results in decreased abundance of Adenosine Triphosphate]], in Astrocytes, Cells, Cultured, Intracellular Space (PMID 31690173)
- [the compound results in increased abundance of Manganese] which affects ATP metabolic process, in Astrocytes, Cells, Cultured, Intracellular Space (PMID 31690173)
- [[the compound results in increased abundance of Manganese] which affects ATP metabolic process] which results in decreased abundance of Adenosine Triphosphate, in Astrocytes, Cells, Cultured, Intracellular Space (PMID 31690173)
- the compound results in increased ATP metabolic process, in Brain, Mitochondria (PMID 30152904)
- [the compound results in increased ATP metabolic process] which results in decreased abundance of Adenosine Triphosphate, in Brain, Mitochondria (PMID 30152904)
- Sirolimus inhibits the reaction [[[the compound results in increased abundance of Manganese] which affects ATP metabolic process] which results in decreased abundance of Adenosine Triphosphate], in Astrocytes, Cells, Cultured, Intracellular Space (PMID 31690173)
- Taurine inhibits the reaction [the compound results in increased ATP metabolic process], in Brain, Mitochondria (PMID 30152904)
- Taurine inhibits the reaction [[the compound results in increased ATP metabolic process] which results in decreased abundance of Adenosine Triphosphate], in Brain, Mitochondria (PMID 30152904)
- TFEB protein inhibits the reaction [[[the compound results in increased abundance of Manganese] which affects ATP metabolic process] which results in decreased abundance of Adenosine Triphosphate], in Astrocytes, Cells, Cultured, Intracellular Space (PMID 31690173)
- [the compound results in increased abundance of Manganese] which results in decreased autophagy, in Astrocytes, Cells, Cultured (PMID 31690173)
- TFEB protein inhibits the reaction [[the compound results in increased abundance of Manganese] which results in decreased autophagy], in Astrocytes, Cells, Cultured (PMID 31690173)
- [the compound results in increased abundance of Manganese] which results in decreased cellular metabolic process, in Cerebral Cortex, Neurons, Cells, Cultured (PMID 31676349)
- [the compound results in increased abundance of Manganese] which results in decreased cellular metabolic process, in Spermatogonia, Cell Line (PMID 34822792)
- [the compound results in increased abundance of Manganese] which results in decreased cellular metabolic process, in Neurons, Cell Line, Tumor (PMID 35690225)
- SH2D3C promotes the reaction [[the compound results in increased abundance of Manganese] which results in decreased cellular metabolic process], in Neurons, Cell Line, Tumor (PMID 35690225)
- ATG7 protein affects the reaction [Sirolimus inhibits the reaction [[the compound results in increased abundance of Manganese] which results in decreased cellular respiration]], in Astrocytes, Cells, Cultured (PMID 31690173)
- [the compound results in increased abundance of Manganese] which results in decreased cellular respiration, in Astrocytes, Cells, Cultured (PMID 31690173)
- Sirolimus inhibits the reaction [[the compound results in increased abundance of Manganese] which results in decreased cellular respiration], in Astrocytes, Cells, Cultured (PMID 31690173)
- TFEB protein inhibits the reaction [[the compound results in increased abundance of Manganese] which results in decreased cellular respiration], in Astrocytes, Cells, Cultured (PMID 31690173)
- the compound affects development of symbiont in host, in Gastrointestinal Tract (PMID 28610994)
- the compound results in decreased dopamine biosynthetic process, in Corpus Striatum (PMID 24969583)
- the compound results in decreased dopamine biosynthetic process, in Substantia Nigra (PMID 24969583)
- Melatonin inhibits the reaction [the compound results in decreased dopamine biosynthetic process], in Corpus Striatum (PMID 24969583)
- Melatonin inhibits the reaction [the compound results in decreased dopamine biosynthetic process], in Substantia Nigra (PMID 24969583)
- Ethanol promotes the reaction [[[the compound results in increased abundance of Manganese] which affects dopamine metabolic process] which results in decreased abundance of Dopamine], in Brain (PMID 34590183)
- [the compound results in increased abundance of Manganese] which affects dopamine metabolic process, in Brain (PMID 34590183)
- [[the compound results in increased abundance of Manganese] which affects dopamine metabolic process] which results in decreased abundance of Dopamine, in Brain (PMID 34590183)
- [[the compound results in increased abundance of Manganese] which affects mitotic cell cycle process] which results in increased G2/M transition of mitotic cell cycle, in Spermatogonia, Cell Line (PMID 34822792)
- YTHDC2 protein inhibits the reaction [[[the compound results in increased abundance of Manganese] which affects mitotic cell cycle process] which results in increased G2/M transition of mitotic cell cycle], in Spermatogonia, Cell Line (PMID 34822792)
- IKBKB gene mutant form inhibits the reaction [[the compound results in increased abundance of Manganese] promotes the reaction [1-Methyl-4-phenyl-1,2,3,6-tetrahydropyridine results in increased glial cell activation]], in Neostriatum, Neuroglia (PMID 32692843)
- IKBKB gene mutant form inhibits the reaction [[the compound results in increased abundance of Manganese] promotes the reaction [1-Methyl-4-phenyl-1,2,3,6-tetrahydropyridine results in increased glial cell activation]], in Globus Pallidus, Neuroglia (PMID 32692843)
- [the compound results in increased abundance of Manganese] promotes the reaction [1-Methyl-4-phenyl-1,2,3,6-tetrahydropyridine results in increased glial cell activation], in Neostriatum, Neuroglia (PMID 32692843)
- [the compound results in increased abundance of Manganese] promotes the reaction [1-Methyl-4-phenyl-1,2,3,6-tetrahydropyridine results in increased glial cell activation], in Globus Pallidus, Neuroglia (PMID 32692843)
- the compound results in decreased glutathione biosynthetic process, in Corpus Striatum (PMID 24969583, 25288107)
- the compound results in decreased glutathione biosynthetic process, in Substantia Nigra (PMID 24969583)
- Melatonin inhibits the reaction [the compound results in decreased glutathione biosynthetic process], in Corpus Striatum (PMID 24969583, 25288107)
- Melatonin inhibits the reaction [the compound results in decreased glutathione biosynthetic process], in Substantia Nigra (PMID 24969583)
- Estradiol inhibits the reaction [the compound affects glutathione metabolic process], in Brain (PMID 29183790)
- Estradiol inhibits the reaction [[the compound affects glutathione metabolic process] which results in decreased abundance of Glutathione], in Brain (PMID 29183790)
- the compound affects glutathione metabolic process, in Brain (PMID 29183790)
- [the compound affects glutathione metabolic process] which results in decreased abundance of Glutathione, in Brain (PMID 29183790)
- Tamoxifen inhibits the reaction [the compound affects glutathione metabolic process], in Brain (PMID 29183790)
- Tamoxifen inhibits the reaction [[the compound affects glutathione metabolic process] which results in decreased abundance of Glutathione], in Brain (PMID 29183790)
- the compound results in decreased glutathione peroxidase activity, in Substantia Nigra (PMID 24969583)
- the compound results in decreased glutathione peroxidase activity, in Corpus Striatum (PMID 24969583)
- [the compound results in increased abundance of Manganese] which results in increased glutathione peroxidase activity, in Seminal Vesicles (PMID 32445656)
- Melatonin inhibits the reaction [the compound results in decreased glutathione peroxidase activity], in Substantia Nigra (PMID 24969583)
- Melatonin inhibits the reaction [the compound results in decreased glutathione peroxidase activity], in Corpus Striatum (PMID 24969583)
- [the compound results in increased abundance of Manganese] which results in decreased glutathione transferase activity, in Seminal Vesicles (PMID 32445656)
- [the compound results in increased abundance of Manganese] which results in decreased glutathione transferase activity, in Hypothalamus (PMID 32445656)
- [the compound results in increased abundance of Manganese] which results in increased glutathione transferase activity, in Testis (PMID 32445656)
- Acetylcysteine inhibits the reaction [[the compound results in increased abundance of Manganese] which results in increased hydrogen peroxide biosynthetic process], in Septal Nuclei, Neurons, Cell Line, Tumor (PMID 30738988)
- [the compound results in increased abundance of Manganese] which results in increased hydrogen peroxide biosynthetic process, in Septal Nuclei, Neurons, Cell Line, Tumor (PMID 30738988)
- the compound results in increased hydrogen peroxide biosynthetic process, in Neurons, Cell Line, Tumor (PMID 20503066)
- Silymarin inhibits the reaction [the compound results in increased hydrogen peroxide biosynthetic process], in Neurons, Cell Line, Tumor (PMID 20503066)
- the compound results in decreased kinesis (PMID 24969583)
- Melatonin inhibits the reaction [the compound results in decreased kinesis] (PMID 24969583)
- Acetylcysteine inhibits the reaction [[the compound results in increased abundance of Manganese] which results in increased lactate dehydrogenase activity], in Septal Nuclei, Neurons, Cell Line, Tumor, Extracellular Space (PMID 30738988)
- ACHE protein affects the reaction [Acetylcysteine inhibits the reaction [[the compound results in increased abundance of Manganese] which results in increased lactate dehydrogenase activity]], in Septal Nuclei, Neurons, Cell Line, Tumor, Extracellular Space (PMID 30738988)
- ACHE protein affects the reaction [[the compound results in increased abundance of Manganese] which results in increased lactate dehydrogenase activity], in Septal Nuclei, Neurons, Cell Line, Tumor, Extracellular Space (PMID 30738988)
- [the compound results in increased abundance of Manganese] which results in increased lactate dehydrogenase activity, in Septal Nuclei, Neurons, Cell Line, Tumor, Extracellular Space (PMID 30738988)
- [the compound results in increased abundance of Manganese] which affects learning (PMID 37598760)
- Acetylcysteine inhibits the reaction [[the compound results in increased abundance of Manganese] which results in increased lipid catabolic process], in Septal Nuclei, Neurons, Cell Line, Tumor (PMID 30738988)
- [the compound results in increased abundance of Manganese] which affects lipid catabolic process, in Testis (PMID 32445656)
- [[the compound results in increased abundance of Manganese] which affects lipid catabolic process] which results in increased abundance of Hydrogen Peroxide, in Testis (PMID 32445656)
- [the compound results in increased abundance of Manganese] which results in increased lipid catabolic process, in Septal Nuclei, Neurons, Cell Line, Tumor (PMID 30738988)
- the compound results in increased lipid catabolic process, in Corpus Striatum (PMID 24969583, 25288107)
- the compound results in increased lipid catabolic process, in Substantia Nigra (PMID 24969583)
- Melatonin inhibits the reaction [the compound results in increased lipid catabolic process], in Corpus Striatum (PMID 24969583, 25288107)
- Melatonin inhibits the reaction [the compound results in increased lipid catabolic process], in Substantia Nigra (PMID 24969583)
- Estradiol inhibits the reaction [the compound results in increased lipid oxidation], in Brain (PMID 29183790)
- Estradiol inhibits the reaction [[the compound results in increased lipid oxidation] which results in increased abundance of Malondialdehyde], in Brain (PMID 29183790)

Compound: manganese chloride (MeSH C025340)
